Pathway: 7,8-dihydroneopterin triphosphate biosynthesis
Organism: Mycobacterium avium (strain 104)

Class: Cofactor biosynthesis

Sub-pathway: 7,8-dihydroneopterin triphosphate from GTP
Step 1 of 1: GTP cyclohydrolase 1, gene folE (MAV_0543), UniProt A0QA85, EC 3.5.4.16
  GTP + H2O = 7,8-dihydroneopterin 3'-triphosphate + formate + H(+) [RHEA:17473]
  Evidence for the pathway: by sequence model
